Pathway: tetrahydrofolate biosynthesis
Organism: Dictyostelium discoideum (Social amoeba)

Class: Cofactor biosynthesis

Sub-pathway: 2-amino-4-hydroxy-6-hydroxymethyl-7,8-dihydropteridine diphosphate from 7,8-dihydroneopterin triphosphate
Step 3 of 4: Folic acid synthesis protein FOL1, gene fol1, UniProt Q54YD9, EC 4.1.2.25, 2.7.6.3, 2.5.1.15
  7,8-dihydroneopterin = 6-hydroxymethyl-7,8-dihydropterin + glycolaldehyde [RHEA:10540]
  6-hydroxymethyl-7,8-dihydropterin + ATP = (7,8-dihydropterin-6-yl)methyl diphosphate + AMP + H(+) [RHEA:11412]
  (7,8-dihydropterin-6-yl)methyl diphosphate + 4-aminobenzoate = 7,8-dihydropteroate + diphosphate [RHEA:19949]
  Cofactors: Mg(2+)
  Function: Catalyzes three sequential steps of tetrahydrofolate biosynthesis.
Step 4 of 4: Folic acid synthesis protein FOL1, gene fol1, UniProt Q54YD9, EC 4.1.2.25, 2.7.6.3, 2.5.1.15
  7,8-dihydroneopterin = 6-hydroxymethyl-7,8-dihydropterin + glycolaldehyde [RHEA:10540]
  6-hydroxymethyl-7,8-dihydropterin + ATP = (7,8-dihydropterin-6-yl)methyl diphosphate + AMP + H(+) [RHEA:11412]
  (7,8-dihydropterin-6-yl)methyl diphosphate + 4-aminobenzoate = 7,8-dihydropteroate + diphosphate [RHEA:19949]
  Cofactors: Mg(2+)

Sub-pathway: 7,8-dihydrofolate from 2-amino-4-hydroxy-6-hydroxymethyl-7,8-dihydropteridine diphosphate and 4-aminobenzoate
Step 1 of 2: Folic acid synthesis protein FOL1, gene fol1, UniProt Q54YD9, EC 4.1.2.25, 2.7.6.3, 2.5.1.15
  7,8-dihydroneopterin = 6-hydroxymethyl-7,8-dihydropterin + glycolaldehyde [RHEA:10540]
  6-hydroxymethyl-7,8-dihydropterin + ATP = (7,8-dihydropterin-6-yl)methyl diphosphate + AMP + H(+) [RHEA:11412]
  (7,8-dihydropterin-6-yl)methyl diphosphate + 4-aminobenzoate = 7,8-dihydropteroate + diphosphate [RHEA:19949]
  Cofactors: Mg(2+)
